# beta-D-fructose-2,6-bisphosphate 2-phosphohydrolase
KEGG reaction R00763

Equation
beta-D-Fructose 2,6-bisphosphate + H2O <=> D-Fructose 6-phosphate + Orthophosphate

Compounds
  H2O (C00001, H2O)
  Orthophosphate (C00009, H3PO4)
  D-Fructose 6-phosphate (C00085, C6H13O9P)
  beta-D-Fructose 2,6-bisphosphate (C00665, C6H14O12P2)

Substrate-product pairs
  D-Fructose 6-phosphate / beta-D-Fructose 2,6-bisphosphate (RC00152)

Enzymes
  fructose-2,6-bisphosphate 2-phosphatase (EC 3.1.3.46)

Orthologs
  6-phosphofructo-2-kinase / fructose-2,6-biphosphatase 3 (PFKFB3, K01103): human PFKFB1, PFKFB2, PFKFB3, PFKFB4; Arabidopsis F2KP
  fructose-2,6-bisphosphatase (TIGAR, K14634): human TIGAR
  6-phosphofructo-2-kinase / fructose-2,6-biphosphatase 1 (PFKFB1, K19028): human PFKFB1
  6-phosphofructo-2-kinase / fructose-2,6-biphosphatase 2 (PFKFB2, K19029): human PFKFB2; budding yeast FBP26
  6-phosphofructo-2-kinase / fructose-2,6-biphosphatase 4 (PFKFB4, K19030): human PFKFB4; budding yeast YLR345W

Cross-references
  RHEA: 17292
